Relations of Homo sapiens CELP in Comparative Toxicogenomics Database, through Pathway Commons
This database curates links between chemicals and genes. Its gene-to-gene pairs are inferred by rule, often only because both genes are linked to the same chemical, so the cited papers may not show a direct effect.

CELP has its state changed by OGA.
CELP is affected by (-)-epigallocatechin 3-gallate [PMID 22079256]; CGP 52608 [PMID 28238834]; Resveratrol [PMID 23557933]; benzo[a]pyrene [PMID 27901495]; enzyme inhibitor [PMID 23301498]; potassium chromate [PMID 22079256]; valproic acid [PMID 29154799].
CELP is in a complex with RORA.